PIDD1 (p53-induced death domain protein 1)
Homo sapiens, PhosphoSitePlus regulatory sites

UniProt: Q9HB75

Modified sites with a known effect (1):
- T788 phosphorylation: DAETGFLtQSNLLSV | function: molecular association, regulation | process: cell cycle regulation; apoptosis, induced; apoptosis, inhibited; signaling pathway regulation | protein binding: CRADD (induced); RIPK1 (disrupted) | note: Caspase-2 activation, Mdm2 cleavage, increased p53 levels and drug resistance | PMID 22854598; 25301067
